bbs4 (ZFIN:ZDB-GENE-060126-2)
Organism: Danio rerio
Type: Gene Ontology causal activity model

Annotated activities:
- bbs4 acts causally upstream of or within cilium assembly [PMID 16399798]
- bbs4 acts causally upstream of or within convergent extension involved in gastrulation [PMID 16582908]
- bbs4 acts causally upstream of or within melanosome transport [PMID 16399798, PMID 18381349]
- bbs4 acts causally upstream of or within photoreceptor cell outer segment organization [PMID 22219648]
- bbs4 acts causally upstream of or within heart looping [PMID 16399798]
- bbs4 acts causally upstream of or within determination of heart left/right asymmetry [PMID 21266464]
- bbs4 acts causally upstream of or within rhodopsin metabolic process [PMID 22219648]
- bbs4 acts causally upstream of or within determination of left/right symmetry [PMID 18381349]
- bbs4 acts causally upstream of or within convergent extension [PMID 17906624, PMID 20207966, PMID 24691443]
- bbs4 acts causally upstream of or within regulation of Notch signaling pathway [PMID 24681783]
- bbs4 acts causally upstream of or within axis elongation involved in somitogenesis [PMID 22219648]
- bbs4 acts causally upstream of or within gastrulation [PMID 20498079]
- bbs4 acts causally upstream of or within regulation of type B pancreatic cell proliferation [PMID 26494903]
- bbs4 acts causally upstream of or within pigment granule aggregation in cell center [PMID 16399798]
- bbs4 acts causally upstream of or within Kupffer's vesicle development [PMID 16399798, PMID 18381349]